AKT phosphorylates targets in the nucleus

Organism: Homo sapiens
Source: Reactome R-HSA-198693; GO: phosphatidylinositol 3-kinase/protein kinase B signal transduction (GO:0043491)

Parent pathway: PI3K/AKT Signaling

After translocation into the nucleus, AKT can phosphorylate a number of targets there such as CREB, forkhead transcription factors, SRK and NUR77.

Steps (the source gives no order):

1. AKT can phosphorylate NR4A1 (NUR77)
AKT inhibits DNA binding of NUR77 and inhibits its pro-apoptotic function (PMID 11438550). However, the relevance of AKT for NUR77 phosphorylation has recently been questioned: according to recent work, NUR77 is phosphorylated by RSK (and MSK) rather than by AKT (PMID 16223362).
Equation: ATP + NR4A1 -> ADP + p-S351-NR4A1
Takes place in: nucleoplasm
Catalysed by: Active AKT, protein serine/threonine kinase activity (EC 2.7.11.-)
Where:
  p-S351-NR4A1: with O-phospho-L-serine at 351
  Active AKT = any of p-T308,S473-AKT1, p-T309,S474-AKT2, p-T305,S472-AKT3
  p-T308,S473-AKT1: with O-phospho-L-threonine at 308, O-phospho-L-serine at 473
  p-T309,S474-AKT2: with O-phospho-L-threonine at 309, O-phospho-L-serine at 474
  p-T305,S472-AKT3: with O-phospho-L-threonine at 305, O-phospho-L-serine at 472
PMID: 11274386
Follows, from another pathway: AKT translocates to the nucleus (in PI3K/AKT Signaling)

2. AKT phosphorylates FOXO transcription factors
AKT-mediated phosphorylation of Forkhead box (FOX) transcription factors of the FOXO family, FOXO1 (FKHR), FOXO3 (FoxO3a, also known as FKHRL1) and FOXO4 (AFX) contributes to PI3K/AKT signaling-stimulated cell survival and growth. Activated AKT1 phosphorylates FOXO1 on threonine residue T24 and serine residues S256 and S319 (Rena et al. 1999), FOXO3 on threonine residue T32 and serine residues S253 and S315 (Brunet et al. 1999), and FOXO4 on threonine residue T32 and serine residues S197 and S262 (Kops et al. 1999).
Based on studies with recombinant mouse Foxo6 expressed in the human embryonic kidney cell line HEK293, FOXO6 has two conserved AKT phosphorylation sites: T26 and S184. Mouse Foxo6 has a third predicted Akt phosphorylation site at the C-terminus, T338, which is not present in other Foxo family members and is not conserved in human FOXO6. T26 and S184 are phosphorylated in response to growth factors known to activate PI3K/AKT signaling, but AKT has not been explicitly identified as the responsible kinase. In contrast to other FOXO family members, FOXO6 remains predominantly nuclear irrespective of growth factor-induced signaling, and only a small portion of phosphorylated FOXO6 may shuttle to the cytosol. Phosphorylation of FOXO6 on putative AKT sites, however, may inhibit binding of FOXO6 to target DNA sites (Jacobs et al. 2003, van der Heide et al. 2005).
Protein phosphatase DUSP6 (MKP3) may act to dephosphorylate FOXO1 after AKT-mediated phosphorylation (Rodrigues et al. 2017).
Equation: FOXO1,FOXO3,FOXO4,(FOXO6) + 3 ATP -> 3 ADP + p-T24,S256,S319-FOXO1,p-T32,S253,S315-FOXO3,p-T32,S197,S262-FOXO4,(p-T26,S184-FOXO6)
Takes place in: nucleoplasm
Catalysed by: Active AKT, protein serine/threonine kinase activity (EC 2.7.11.-)
Where:
  FOXO1,FOXO3,FOXO4,(FOXO6) = any of FOXO1, FOXO3, FOXO4, FOXO6
  p-T24,S256,S319-FOXO1,p-T32,S253,S315-FOXO3,p-T32,S197,S262-FOXO4,(p-T26,S184-FOXO6) = any of p-T24,S256,S319-FOXO1, p-T32,S253,S315-FOXO3, p-T32,S197,S262-FOXO4, p-T26,S184-FOXO6
  p-T24,S256,S319-FOXO1: with O-phospho-L-threonine at 24, O-phospho-L-serine at 256, O-phospho-L-serine at 319
  p-T32,S253,S315-FOXO3: with O-phospho-L-serine at 253, O-phospho-L-serine at 315, O-phospho-L-threonine at 32
  p-T32,S197,S262-FOXO4: with O-phospho-L-serine at 197, O-phospho-L-serine at 262, O-phospho-L-threonine at 32
  p-T26,S184-FOXO6: with O-phospho-L-threonine at 26, O-phospho-L-serine at 184
PMID: 10358075, 28866049, 15987244, 12857750, 10102273
Follows, from another pathway: AKT translocates to the nucleus (in PI3K/AKT Signaling)
Leads on, in another pathway, to: AKT-phosphorylated FOXO1,FOXO3,FOXO4 translocate to the cytosol (in Regulation of localization of FOXO transcription factors)

3. AKT can phosphorylate RSK
Ribosomal protein S6 kinase beta-2 (RSK) activation is a highly conserved mitogenic response, and the activities of RSK are stimulated by multiple serine/threonine phosphorylations by different upstream kinases, one of which is AKT.
Equation: RPS6KB2 + 2 ATP -> 2 ADP + p-S15,S356-RPS6KB2
Takes place in: nucleoplasm
Catalysed by: Active AKT, protein serine/threonine kinase activity (EC 2.7.11.-)
Where:
  p-S15,S356-RPS6KB2: with O-phospho-L-serine at 15, O-phospho-L-serine at 356
PMID: 10490848
Follows, from another pathway: AKT translocates to the nucleus (in PI3K/AKT Signaling)

4. AKT phosphorylates CREB1
AKT phosphorylates CREB (cAMP response element-binding protein) at serine 133 and activates gene expression via a CREB-dependent mechanism, thus promoting cell survival.
Equation: ATP + CREB1 -> ADP + p-S133-CREB1
Takes place in: nucleoplasm
Catalysed by: Active AKT, protein serine/threonine kinase activity (EC 2.7.11.-)
Where:
  p-S133-CREB1: with O-phospho-L-serine at 133
PMID: 9829964
Follows, from another pathway: AKT translocates to the nucleus (in PI3K/AKT Signaling)
Leads on, in another pathway, to: Dimerization of p-S133-CREB1 (in NGF-stimulated transcription)

Members (10): AKT1, AKT2, AKT3, CREB1, FOXO1, FOXO3, FOXO4, FOXO6, NR4A1, RPS6KB2